Caption: Comparison of MEP and mevalonate pathway of isoprenoid biosynthesis. The MEP pathway begins with glyceraldehyde-3-phosphate (GA3P) and pyruvate, while the mevalonate pathway (present in mammals) begins with two acetyl-CoA molecules. MEP pathway is present in both bacteria and the apicoplast and the redox systems capable of transferring electrons to IspG and IspH are shown (FldA/Fpr for bacteria and ptFd/ptFNR for the apicoplast). Fosmidomycin inhibits DXR. The plasmid-based, MVA-derived by-pass pathway consists of the three indicated enzymes plus Idi from E. coli as an operon. In the presence of mevalonate, IPP/DMAPP can be produced and ensures survival even in the absence of the MEP pathway. ACAT2, acetoacetyl-CoA thiolase; DXS, DXP synthase; DXR, DXP-reductoisomerase; IspD, 2C-methyl-D-erythritol 4-phosphate cytidyltransferase; DXP, 1-deoxy-D-xylulose 5-phosphate; FPR, ferredoxin/flavodoxin reductase; IspE, 4-diphosphocytidyl-2C-methyl-D-erythritol kinase; IspF, 2C-methyl-D- erythritol-2,4-cyclodiphosphate synthase; IspG, hydroxylmethylbutenyl diphosphate (HMBPP) synthase; IspH, HMBPP reductase; Idi, IPP isomerase; HMGCS1, HMG-CoA synthase; HMGCR, HMG-CoA reductase; MVK, mevalonate kinase; PMVK, phosphomevalonate kinase; MVD, diphosphomevalonate decarboxylase; MEP, methylerythritol phosphate; ptFd, plant-type ferredoxin; ptFNR, plant-type ferredoxin-NADP+ reductase; IPP, isopentenyl pyrophosphate; DMAPP, dimethylallyl pyrophosphate; FldA, flavodoxin A
Paper: Reconstituted ferredoxin–MEP pathway of Apicomplexa in Escherichiacoli as an in situ screening platform for inhibitors and essential enzyme mutations. Ojo-Ajogu Akuh, et al. J Biol Chem. 2025 Nov;301(11). PMC12605070, F1
Pathway figure: Comparison of MEP and mevalonate pathway of isoprenoid biosynthesis
